Metabolomic profiling of tumor-infiltrating macrophages during tumor growth
Metabolomic profiling of tumor-infiltrating macrophages during tumor growth. Naoki Umemura, et al. Cancer Immunol Immunother. 2020;69(11):2357-2369. PMC7568705, Fig. 4

Metabolic pathway map of quantified metabolite concentrations in TAMs and MDSC-LCs during tumor growth Intracellular metabolic pathways of intratumoral CD11b+ cells classified as TAMs and splenic CD11b+ cells classified as MDSC-LCs in the early tumor stage and late tumor stage: glycolytic system (center), the tricarboxylic acid (bottom center), the methionine cycle (upper right), and the urea cycle (bottom left). The quantified concentrations are represented as mean (dot) and standard deviations (error bars). *P < 0.05 and **P < 0.01 (Student’s t-test between MDSC-LCs and TAMs); “t” indicates P < 0.05 by paired Student’s t-test between early and late stage of TAMs. MADS-LCs showed no significant difference between these stages. Three mice per group were used 14 and 28 days after tumor implantation
